Compound: Purine mononucleotide
KEGG compound C05325

## Properties
* Formula: C10H13N4O7P
* Exact mass: 332.0522
* Mol weight: 332.21

## Reactions
* Diphosphate + N-D-Ribosylpurine <=> Orthophosphate + Purine mononucleotide (R03699, EC 2.7.1.143)

## Comment
* Generic compound in reaction hierarchy

## Cross-references
* PubChem: 7706
* PDB-CCD: P5P[PDBj]
* NIKKAJI: J1.151.317D
